Curated chemical-gene interactions, Comparative Toxicogenomics Database (part 1 of 2)
Organism: Rattus norvegicus

The compound results in increased expression of protein:
- Abcb11, Abcc2 (PMID 12706339)
- Dusp1, Hmox1 (PMID 26335259)
- Casq1 (PMID 19423840)

The compound results in decreased expression of protein:
- Agtr2 (PMID 16025228)
- Il1b (PMID 27501764)
- Prkca (PMID 18822960)

The compound results in decreased expression of protein modified form:
- Mapk1, Mapk8, Mapk9 (PMID 27501764)

The compound results in increased expression of mRNA:
- Acaca, Cpt1a (PMID 26092479)

The compound affects the expression of mRNA:
- Cyp2e1, Hmox1 (PMID 19406192)

The compound results in increased secretion of protein:
- Fshb, Lhb (PMID 19921479)

The compound results in increased phosphorylation of protein:
- Insr, Irs1 (PMID 22138235)

The compound affects the localization of protein:
- Slc2a2 (PMID 23092809)
- Slc2a4 (PMID 22138235)

The compound results in increased activity of protein:
- Ldhc (PMID 33548410)

Interactions in context:
- the compound inhibits the reaction [Malathion results in decreased activity of ACHE protein] (PMID 28987951)
- the compound inhibits the reaction [Manganese results in increased activity of ACHE protein] (PMID 24885898)
- the compound inhibits the reaction [Sodium Fluoride results in decreased activity of ACHE protein] (PMID 27840156)
- [the compound co-treated with Sodium Glutamate] results in increased expression of ACOX1 mRNA (PMID 26092479)
- the compound inhibits the reaction [Glucose results in increased expression of AGT mRNA] (PMID 12130563)
- the compound inhibits the reaction [Glucose results in increased expression of AGT protein] (PMID 12130563)
- the compound inhibits the reaction [Acrylamide results in decreased phosphorylation of AKT1 protein] (PMID 29607694)
- [the compound co-treated with monoisoamyl-2,3-dimercaptosuccinate] inhibits the reaction [sodium arsenite results in decreased activity of ALAD protein] (PMID 19794907)
- the compound inhibits the reaction [Alloxan results in increased expression of APAF1 protein] (PMID 23092809)
- the compound inhibits the reaction [Alloxan results in increased expression of BAD protein] (PMID 22138235)
- the compound inhibits the reaction [sodium arsenite results in increased expression of BAD protein] (PMID 19429265, 19616567)
- the compound inhibits the reaction [9,10-Dimethyl-1,2-benzanthracene results in decreased expression of BAX mRNA] (PMID 30101532)
- the compound inhibits the reaction [9,10-Dimethyl-1,2-benzanthracene results in decreased expression of BAX protein] (PMID 30101532)
- the compound inhibits the reaction [Acrylamide results in increased expression of BAX protein] (PMID 29607694)
- the compound inhibits the reaction [Alloxan results in increased expression of BAX protein] (PMID 22138235, 23092809)
- the compound inhibits the reaction [hexabromocyclododecane results in increased expression of BAX protein] (PMID 28849447)
- the compound inhibits the reaction [sodium arsenite results in increased expression of BAX protein] (PMID 19616567)
- the compound inhibits the reaction [9,10-Dimethyl-1,2-benzanthracene results in increased expression of BCL2 mRNA] (PMID 30101532)
- the compound inhibits the reaction [9,10-Dimethyl-1,2-benzanthracene results in increased expression of BCL2 protein] (PMID 30101532)
- the compound inhibits the reaction [Acetaminophen results in increased expression of BCL2 protein modified form] (PMID 20166895)
- the compound inhibits the reaction [Acrylamide results in decreased expression of BCL2 protein] (PMID 29607694)
- the compound inhibits the reaction [Alloxan results in decreased expression of BCL2 protein] (PMID 22138235, 23092809)
- the compound inhibits the reaction [Arsenic Trioxide results in decreased expression of BCL2 protein] (PMID 30551535)
- the compound inhibits the reaction [hexabromocyclododecane results in decreased expression of BCL2 protein] (PMID 28849447)
- the compound inhibits the reaction [sodium arsenite results in decreased expression of BCL2 protein] (PMID 19429265, 19616567)
- the compound inhibits the reaction [Acetaminophen results in increased expression of BCL2L1 protein modified form] (PMID 20166895)
- the compound inhibits the reaction [Alloxan results in decreased expression of BCL2L1 protein] (PMID 22138235)
- the compound inhibits the reaction [sodium arsenite results in decreased expression of BCL2L1 protein] (PMID 19616567)
- the compound inhibits the reaction [[Paraquat co-treated with Maneb] results in decreased expression of BDNF mRNA] (PMID 33368748)
- the compound inhibits the reaction [[Paraquat co-treated with Maneb] results in decreased expression of BDNF protein] (PMID 33368748)
- the compound inhibits the reaction [[Arsenic Trioxide co-treated with Lipopolysaccharides] results in increased cleavage of CASP1 protein] (PMID 30660605)
- [the compound binds to Zinc] inhibits the reaction [Doxorubicin results in increased expression of CASP3 protein] (PMID 26335259)
- [the compound co-treated with Zinc Acetate] inhibits the reaction [Doxorubicin results in increased expression of CASP3 protein] (PMID 26335259)
- the compound inhibits the reaction [9,10-Dimethyl-1,2-benzanthracene results in decreased expression of CASP3 mRNA] (PMID 30101532)
- the compound inhibits the reaction [9,10-Dimethyl-1,2-benzanthracene results in decreased expression of CASP3 protein] (PMID 30101532)
- the compound inhibits the reaction [Acrylamide results in increased activity of CASP3 protein] (PMID 29607694)
- the compound inhibits the reaction [Alloxan results in increased expression of CASP3 protein modified form] (PMID 22138235, 23092809)
- the compound inhibits the reaction [Doxorubicin results in increased expression of CASP3 protein] (PMID 26335259)
- the compound inhibits the reaction [hexabromocyclododecane results in increased activity of CASP3 protein] (PMID 28849447)
- the compound inhibits the reaction [Nandrolone Decanoate results in increased expression of CASP3 protein] (PMID 25542992)
- the compound inhibits the reaction [sodium arsenite results in increased cleavage of and results in increased activity of CASP3 protein] (PMID 19616567)
- the compound inhibits the reaction [sodium arsenite results in increased cleavage of CASP3 protein] (PMID 19429265)
- the compound inhibits the reaction [sodium arsenite results in increased expression of CASP3 protein] (PMID 19429265)
- the compound inhibits the reaction [9,10-Dimethyl-1,2-benzanthracene results in decreased expression of CASP9 mRNA] (PMID 30101532)
- the compound inhibits the reaction [9,10-Dimethyl-1,2-benzanthracene results in decreased expression of CASP9 protein] (PMID 30101532)
- the compound inhibits the reaction [Alloxan results in increased expression of CASP9 protein] (PMID 23092809)
- the compound inhibits the reaction [Alloxan results in increased expression of CASP9 protein modified form] (PMID 22138235)
- monoisoamyl-2,3-dimercaptosuccinate promotes the reaction [the compound inhibits the reaction [sodium arsenite results in increased activity of CAT protein]] (PMID 19794907)
- the compound inhibits the reaction [Isotretinoin results in decreased activity of CAT protein] (PMID 35906876)
- the compound inhibits the reaction [Malathion results in decreased activity of CAT protein] (PMID 28987951)
- the compound inhibits the reaction [Methamphetamine results in decreased activity of CAT protein] (PMID 23041169)
- the compound inhibits the reaction [potassium bromate results in decreased activity of CAT protein] (PMID 25213677)
- the compound inhibits the reaction [sodium arsenite results in decreased activity of CAT protein] (PMID 19616567)
- the compound inhibits the reaction [sodium arsenite results in decreased expression of CAT protein] (PMID 19429265)
- the compound inhibits the reaction [sodium arsenite results in increased activity of CAT protein] (PMID 19672740, 19794907)
- the compound inhibits the reaction [Sodium Fluoride results in decreased activity of CAT protein] (PMID 27840156)
- the compound affects the reaction [CGA protein results in increased secretion of Testosterone] (PMID 19921479)
- the compound inhibits the reaction [Manganese results in decreased activity of CHAT protein] (PMID 24885898)
- the compound inhibits the reaction [sodium arsenite results in increased phosphorylation of CHUK protein] (PMID 19616567)
- [COL2A1 protein co-treated with Freund's Adjuvant] results in increased abundance of the compound (PMID 24709313)
- the compound inhibits the reaction [Sodium Glutamate results in decreased expression of CPT1A mRNA] (PMID 26092479)
- the compound inhibits the reaction [[Paraquat co-treated with Maneb] results in decreased expression of and results in decreased phosphorylation of CREB1 protein] (PMID 33368748)
- the compound inhibits the reaction [[Paraquat co-treated with Maneb] results in decreased expression of CREB1 mRNA] (PMID 33368748)
- the compound inhibits the reaction [9,10-Dimethyl-1,2-benzanthracene results in increased expression of CYB5A protein] (PMID 27091720)
- the compound inhibits the reaction [Alloxan affects the localization of CYCS protein] (PMID 22138235, 23092809)
- the compound affects the expression of and affects the activity of CYP2E1 protein (PMID 19406192)
- [the compound binds to Zinc] inhibits the reaction [Doxorubicin results in decreased expression of DUSP1 mRNA] (PMID 26335259)
- [the compound binds to Zinc] which results in increased expression of DUSP1 mRNA (PMID 26335259)
- [the compound binds to Zinc] which results in increased expression of DUSP1 protein (PMID 26335259)
- [the compound co-treated with Zinc Acetate] results in increased expression of DUSP1 mRNA (PMID 26335259)
- [the compound co-treated with Zinc Acetate] results in increased expression of DUSP1 protein (PMID 26335259)
- [bafilomycin A1 co-treated with EGF protein] results in increased abundance of the compound (PMID 22689575)
- the compound inhibits the reaction [Arsenic Trioxide results in increased phosphorylation of ERN1 protein] (PMID 30660605)
- the compound inhibits the reaction [[Paraquat co-treated with Maneb] results in decreased expression of FOS mRNA] (PMID 33368748)
- the compound inhibits the reaction [[Paraquat co-treated with Maneb] results in decreased expression of FOS protein] (PMID 33368748)
- the compound inhibits the reaction [cyhalothrin results in decreased expression of FSHB protein] (PMID 29506456)
- [the compound co-treated with coenzyme Q10] inhibits the reaction [Chlorpromazine results in decreased activity of G6PD protein] (PMID 33548410)
- [the compound co-treated with coenzyme Q10] results in increased activity of G6PD protein (PMID 33548410)
- the compound inhibits the reaction [Chlorpromazine results in decreased activity of G6PD protein] (PMID 33548410)
- the compound inhibits the reaction [potassium bromate results in decreased activity of G6PD protein] (PMID 25213677)
- the compound inhibits the reaction [Acetaminophen results in increased expression of GPT protein] (PMID 20166895)
- the compound inhibits the reaction [Carbon Tetrachloride results in increased activity of GPT protein] (PMID 15931870)
- the compound inhibits the reaction [Isotretinoin results in increased expression of GPT protein] (PMID 35906876)
- the compound inhibits the reaction [potassium bromate results in decreased activity of GSR protein] (PMID 25213677)
- the compound inhibits the reaction [sodium arsenite results in decreased activity of GSR protein] (PMID 19616567)
- the compound inhibits the reaction [sodium arsenite results in decreased expression of GSR protein] (PMID 19429265)
- the compound inhibits the reaction [sodium arsenite results in increased activity of GSR protein] (PMID 19672740)
- [the compound binds to Zinc] inhibits the reaction [Doxorubicin results in decreased expression of HMOX1 mRNA] (PMID 26335259)
- [the compound binds to Zinc] which results in decreased expression of HMOX1 mRNA (PMID 26335259)
- [the compound binds to Zinc] which results in increased expression of HMOX1 protein (PMID 26335259)
- [the compound co-treated with Zinc Acetate] results in increased expression of HMOX1 protein (PMID 26335259)
- the compound inhibits the reaction [Ammonium Chloride results in increased expression of HMOX1 mRNA] (PMID 12420312)
- the compound inhibits the reaction [Nicotine results in decreased expression of HSD17B1 protein] (PMID 20498001)
- the compound inhibits the reaction [cyhalothrin results in decreased expression of HSD17B3 mRNA] (PMID 29506456)
- the compound inhibits the reaction [Nandrolone Decanoate results in increased expression of ICAM1 protein] (PMID 25542992)
- the compound inhibits the reaction [Malathion results in increased expression of IFNG mRNA] (PMID 28987951)
- the compound inhibits the reaction [sodium arsenite results in increased phosphorylation of IKBKB protein] (PMID 19616567)
- [[the compound binds to Zinc] which co-treated with poly(N-vinylpyrrolidine)] results in decreased expression of IL1B protein (PMID 27501764)
- [the compound co-treated with Zinc Acetate] results in decreased expression of IL1B protein (PMID 27501764)
- the compound inhibits the reaction [[Arsenic Trioxide co-treated with Lipopolysaccharides] results in increased expression of IL1B protein] (PMID 30660605)
- the compound inhibits the reaction [Arsenic Trioxide results in increased expression of IL1B protein] (PMID 30660605)
- the compound inhibits the reaction [Lipopolysaccharides results in increased secretion of IL1B protein] (PMID 12706339)
- the compound inhibits the reaction [Malathion results in increased expression of IL1B mRNA] (PMID 28987951)
- the compound inhibits the reaction [Alloxan results in increased expression of IL6 protein] (PMID 22138235)
- the compound inhibits the reaction [Arsenic Trioxide inhibits the reaction [[Glucose co-treated with Lipopolysaccharides] results in increased secretion of INS1 protein]] (PMID 30660605)
- the compound inhibits the reaction [Alloxan results in decreased phosphorylation of INSR protein] (PMID 22138235)
- the compound inhibits the reaction [Alloxan results in decreased phosphorylation of IRS1 protein] (PMID 22138235)
- the compound inhibits the reaction [[Paraquat co-treated with Maneb] results in decreased expression of JUN mRNA] (PMID 33368748)
- the compound inhibits the reaction [[Paraquat co-treated with Maneb] results in decreased expression of JUN protein] (PMID 33368748)
- [the compound co-treated with coenzyme Q10] inhibits the reaction [Chlorpromazine results in decreased activity of LDHC protein] (PMID 33548410)
- [the compound co-treated with coenzyme Q10] results in increased activity of LDHC protein (PMID 33548410)
- the compound inhibits the reaction [Chlorpromazine results in decreased activity of LDHC protein] (PMID 33548410)
- the compound inhibits the reaction [Nandrolone Decanoate results in decreased activity of LDHC protein] (PMID 25542992)
- the compound inhibits the reaction [cyhalothrin results in decreased expression of LHB protein] (PMID 29506456)
- [[the compound binds to Zinc] which co-treated with poly(N-vinylpyrrolidine)] results in decreased expression of MAPK1 protein modified form (PMID 27501764)
- the compound inhibits the reaction [sodium arsenite results in increased expression of MAPK1 protein modified form] (PMID 19672740)
- the compound inhibits the reaction [sodium arsenite results in increased phosphorylation of MAPK1 protein] (PMID 19429265)
- the compound inhibits the reaction [sodium arsenite results in increased expression of MAPK3 protein modified form] (PMID 19672740)
- the compound inhibits the reaction [sodium arsenite results in increased phosphorylation of MAPK3 protein] (PMID 19429265)
- [the compound binds to Zinc] inhibits the reaction [Doxorubicin results in increased expression of MAPK8 mRNA] (PMID 26335259)
- [the compound binds to Zinc] inhibits the reaction [Doxorubicin results in increased phosphorylation of MAPK8 protein] (PMID 26335259)
- [[the compound binds to Zinc] which co-treated with poly(N-vinylpyrrolidine)] results in decreased expression of MAPK8 protein modified form (PMID 27501764)
- [the compound binds to Zinc] which results in decreased expression of MAPK8 mRNA (PMID 26335259)
- [the compound co-treated with Zinc Acetate] results in decreased expression of MAPK8 protein modified form (PMID 27501764)
- the compound inhibits the reaction [Doxorubicin results in increased phosphorylation of MAPK8 protein] (PMID 26335259)
- [the compound binds to Zinc] inhibits the reaction [Doxorubicin results in increased phosphorylation of MAPK9 protein] (PMID 26335259)
- [[the compound binds to Zinc] which co-treated with poly(N-vinylpyrrolidine)] results in decreased expression of MAPK9 protein modified form (PMID 27501764)
- [the compound co-treated with Zinc Acetate] results in decreased expression of MAPK9 protein modified form (PMID 27501764)
- the compound inhibits the reaction [Doxorubicin results in increased phosphorylation of MAPK9 protein] (PMID 26335259)
- the compound inhibits the reaction [Sodium Glutamate results in decreased expression of MLXIPL mRNA] (PMID 26092479)
- the compound inhibits the reaction [Nandrolone Decanoate results in increased expression of MMP9 mRNA] (PMID 25542992)
- the compound inhibits the reaction [Alloxan results in increased activity of MPO protein] (PMID 22138235)
- the compound inhibits the reaction [Arsenic Trioxide results in increased expression of MPO protein] (PMID 30660605)
- the compound inhibits the reaction [Methamphetamine results in decreased phosphorylation of MTOR protein] (PMID 23041169)
- the compound inhibits the reaction [Sodium Glutamate results in decreased expression of MTTP mRNA] (PMID 26092479)
- the compound inhibits the reaction [sodium arsenite results in decreased expression of NFKBIA protein] (PMID 19429265)
- the compound inhibits the reaction [hexabromocyclododecane affects the expression of NGF protein] (PMID 28849449)
- the compound inhibits the reaction [[Arsenic Trioxide co-treated with Lipopolysaccharides] results in increased expression of NLRP3 protein] (PMID 30660605)
- the compound inhibits the reaction [Arsenic Trioxide results in increased expression of NLRP3 protein] (PMID 30660605)
- the compound inhibits the reaction [Bleomycin results in increased expression of NOS2 protein] (PMID 19362168)
- the compound inhibits the reaction [sodium arsenite results in increased cleavage of PARP1 protein] (PMID 19616567)
- the compound inhibits the reaction [9,10-Dimethyl-1,2-benzanthracene results in increased expression of PCNA protein] (PMID 27091720)
- the compound inhibits the reaction [Arsenic Trioxide results in decreased expression of PINK1 protein] (PMID 30551535)
- the compound inhibits the reaction [sodium arsenite results in decreased expression of PINK1 protein] (PMID 30551535)
- the compound inhibits the reaction [sodium arsenite results in decreased expression of PPARG protein] (PMID 30551535)
- [the compound co-treated with Sodium Glutamate] results in increased expression of PPARGC1A mRNA (PMID 25211138)
- [the compound co-treated with Sodium Glutamate] results in increased expression of PPARGC1A protein (PMID 25211138)
- the compound promotes the reaction [Sodium Glutamate results in increased expression of PPARGC1A protein] (PMID 25211138)
- the compound inhibits the reaction [[Paraquat co-treated with Maneb] results in decreased expression of PRKACA mRNA] (PMID 33368748)
- the compound inhibits the reaction [Arsenic Trioxide results in decreased expression of PRKN protein] (PMID 30551535)
- the compound inhibits the reaction [Alloxan results in increased expression of RELA protein] (PMID 22138235)
- the compound inhibits the reaction [Malathion results in increased expression of RELA mRNA] (PMID 28987951)
- the compound inhibits the reaction [sodium arsenite results in increased expression of RELA protein] (PMID 19429265, 19672740)
- the compound inhibits the reaction [sodium arsenite results in increased phosphorylation of RELA protein] (PMID 19616567)
- the compound inhibits the reaction [Alloxan affects the localization of SLC2A4 protein] (PMID 22138235)
- the compound inhibits the reaction [Arsenic Trioxide results in increased expression of SQSTM1 protein] (PMID 30551535)
- the compound inhibits the reaction [cyhalothrin results in decreased expression of STAR mRNA] (PMID 29506456)
- the compound inhibits the reaction [cyhalothrin results in decreased expression of STAR protein] (PMID 29506456)
- the compound inhibits the reaction [Nicotine results in decreased expression of STAR mRNA] (PMID 20498001)
- the compound inhibits the reaction [Nicotine results in decreased expression of STAR protein] (PMID 20498001)
- [the compound co-treated with epigallocatechin gallate co-treated with Genistein] inhibits the reaction [Carbon Tetrachloride results in increased expression of TGFB1 protein] (PMID 25448286)
- the compound inhibits the reaction [Carbon Tetrachloride results in increased expression of TGFB1 mRNA] (PMID 15893842)
- the compound inhibits the reaction [Carbon Tetrachloride results in increased expression of TGFB1 protein] (PMID 15931870)
- the compound inhibits the reaction [Acetaminophen results in increased expression of TNF protein] (PMID 20166895)
- the compound inhibits the reaction [Alloxan results in increased expression of TNF protein] (PMID 22138235)
- the compound inhibits the reaction [[Arsenic Trioxide co-treated with Lipopolysaccharides] results in increased expression of TNF protein] (PMID 30660605)
- the compound inhibits the reaction [Arsenic Trioxide results in increased expression of TNF protein] (PMID 30660605)
- the compound inhibits the reaction [Bleomycin results in increased expression of TNF protein] (PMID 19362168)
- the compound inhibits the reaction [Lipopolysaccharides results in increased secretion of TNF protein] (PMID 12706339)
- the compound inhibits the reaction [Malathion results in increased expression of TNF mRNA] (PMID 28987951)
- the compound inhibits the reaction [Nandrolone Decanoate results in increased expression of TNF protein] (PMID 25542992)
- the compound inhibits the reaction [sodium arsenite results in increased expression of TNF protein] (PMID 19429265)
- the compound inhibits the reaction [sodium arsenite results in increased secretion of TNF protein] (PMID 19672740)
- the compound inhibits the reaction [aluminum phosphide results in increased expression of TNNI3 protein] (PMID 34139304)
- the compound inhibits the reaction [9,10-Dimethyl-1,2-benzanthracene results in decreased expression of TRP53 mRNA] (PMID 30101532)
- the compound inhibits the reaction [9,10-Dimethyl-1,2-benzanthracene results in decreased expression of TRP53 protein] (PMID 30101532)
- [the compound binds to Zinc] inhibits the reaction [Doxorubicin results in decreased expression of UGT1A1 mRNA] (PMID 26335259)
- [the compound binds to Zinc] which results in decreased expression of UGT1A1 mRNA (PMID 26335259)
- [the compound binds to Zinc] inhibits the reaction [Doxorubicin results in decreased expression of UGT2B1 mRNA] (PMID 26335259)
- [the compound binds to Zinc] which results in increased expression of UGT2B1 mRNA (PMID 26335259)
- [the compound co-treated with Zinc Acetate] results in increased expression of UGT2B1 mRNA (PMID 26335259)
- the compound inhibits the reaction [Streptozocin results in decreased expression of VEGFA mRNA] (PMID 11596663)
- the compound inhibits the reaction [Alloxan results in increased activity of XDH protein] (PMID 22138235)
- the compound inhibits the reaction [potassium bromate results in increased activity of XDH protein] (PMID 25213677)

Effects on cell and tissue processes:
- [the compound co-treated with coenzyme Q10] inhibits the reaction [Chlorpromazine results in decreased 3beta-hydroxysteroid dehydrogenase activity], in Testis (PMID 33548410)
- [the compound co-treated with coenzyme Q10] results in increased 3beta-hydroxysteroid dehydrogenase activity, in Testis (PMID 33548410)
- the compound inhibits the reaction [Chlorpromazine results in decreased 3beta-hydroxysteroid dehydrogenase activity], in Testis (PMID 33548410)
- [the compound co-treated with coenzyme Q10] inhibits the reaction [Chlorpromazine results in decreased acrosome reaction], in Epididymis, Spermatozoa (PMID 33548410)
- the compound inhibits the reaction [Chlorpromazine results in decreased acrosome reaction], in Epididymis, Spermatozoa (PMID 33548410)
- the compound inhibits the reaction [Acrylamide results in decreased adult locomotory behavior] (PMID 29607694)
- the compound inhibits the reaction [cyhalothrin results in decreased antral ovarian follicle growth], in Ovarian Follicle (PMID 29506456)
- the compound inhibits the reaction [[Paraquat co-treated with Maneb] results in increased apoptotic chromosome condensation], in Hippocampus, Neurons (PMID 33368748)
- the compound inhibits the reaction [Acrylamide results in increased apoptotic process], in Spinal Cord (PMID 29607694)
- the compound inhibits the reaction [aluminum phosphide results in increased apoptotic process], in Heart (PMID 34139304)
- the compound inhibits the reaction [Isotretinoin results in increased apoptotic process], in Liver (PMID 35906876)
- the compound inhibits the reaction [sodium arsenite results in increased apoptotic process], in Pancreas, Cell Line (PMID 30551535)
- [the compound co-treated with coenzyme Q10] inhibits the reaction [Chlorpromazine results in decreased ATPase-coupled intramembrane lipid transporter activity], in Testis (PMID 33548410)
- [the compound co-treated with coenzyme Q10] results in increased ATPase-coupled intramembrane lipid transporter activity, in Testis (PMID 33548410)
- the compound inhibits the reaction [Chlorpromazine results in decreased ATPase-coupled intramembrane lipid transporter activity], in Testis (PMID 33548410)
- the compound inhibits the reaction [9,10-Dimethyl-1,2-benzanthracene results in decreased ATP hydrolysis activity], in Erythrocytes (PMID 27091720)
- the compound inhibits the reaction [[Paraquat co-treated with Maneb] affects behavioral fear response] (PMID 33368748)
- [[the compound binds to Zinc] which co-treated with poly(N-vinylpyrrolidine)] results in decreased bilirubin transport, in Serum (PMID 27501764)
- [[[the compound binds to Zinc] which co-treated with poly(N-vinylpyrrolidine)] results in decreased bilirubin transport] which results in decreased abundance of Bilirubin, in Serum (PMID 27501764)
- [the compound co-treated with Zinc Acetate] results in decreased bilirubin transport, in Serum (PMID 27501764)
- [[the compound co-treated with Zinc Acetate] results in decreased bilirubin transport] which results in decreased abundance of Bilirubin, in Serum (PMID 27501764)
- the compound results in decreased bilirubin transport, in Serum (PMID 27501764)
- [the compound results in decreased bilirubin transport] which results in decreased abundance of Bilirubin, in Serum (PMID 27501764)
- the compound inhibits the reaction [Sodium Glutamate results in decreased brown fat cell proliferation], in Adipose Tissue, Brown (PMID 25211138)
- [the compound co-treated with coenzyme Q10] inhibits the reaction [Chlorpromazine results in decreased calcium-dependent ATPase activity], in Testis (PMID 33548410)
- [the compound co-treated with coenzyme Q10] results in increased calcium-dependent ATPase activity, in Testis (PMID 33548410)
- the compound inhibits the reaction [Chlorpromazine results in decreased calcium-dependent ATPase activity], in Testis (PMID 33548410)
- the compound inhibits the reaction [[[Paraquat co-treated with Maneb] affects cAMP metabolic process] which results in decreased abundance of Cyclic AMP], in Serum (PMID 33368748)
- the compound inhibits the reaction [[[Paraquat co-treated with Maneb] affects cAMP metabolic process] which results in decreased abundance of Cyclic AMP], in Hippocampus (PMID 33368748)
- the compound inhibits the reaction [[Phenytoin co-treated with Phenobarbital] results in increased cell death], in Hepatocytes (PMID 24493665)
- [the compound co-treated with coenzyme Q10] inhibits the reaction [Chlorpromazine results in decreased cellular metabolic process], in Epididymis, Spermatozoa (PMID 33548410)
- the compound inhibits the reaction [Chlorpromazine results in decreased cellular metabolic process], in Epididymis, Spermatozoa (PMID 33548410)
- the compound inhibits the reaction [Nandrolone Decanoate results in increased cellular response to DNA damage stimulus], in Spermatogonia (PMID 25542992)
- the compound inhibits the reaction [Allura Red AC Dye results in decreased central nervous system neuron development], in Prefrontal Cortex, Neurons (PMID 30031538)
- [the compound co-treated with Sodium Glutamate] results in decreased cholesterol biosynthetic process, in Liver (PMID 26092479)
- the compound results in decreased cholesterol biosynthetic process, in Liver (PMID 26092479)
- [[the compound binds to Zinc] which co-treated with poly(N-vinylpyrrolidine)] results in increased cholesterol homeostasis, in Serum (PMID 27501764)
- [[[the compound binds to Zinc] which co-treated with poly(N-vinylpyrrolidine)] results in increased cholesterol homeostasis] which results in decreased abundance of Cholesterol, in Serum (PMID 27501764)
- the compound results in increased cholesterol homeostasis, in Serum (PMID 27501764)
- [the compound results in increased cholesterol homeostasis] which results in decreased abundance of Cholesterol, in Serum (PMID 27501764)
- the compound inhibits the reaction [aluminum phosphide results in increased creatine kinase complex], in Heart (PMID 34139304)

Compound: Taurine (MeSH D013654)
